Reaction: galactitol:NAD+ 1-oxidoreductase
KEGG reaction R01093

## Equation
D-Galactose + NADH + H+ <=> Galactitol + NAD+

## Compounds
  NAD+ (C00003, C21H28N7O14P2)
  NADH (C00004, C21H29N7O14P2)
  H+ (C00080, H)
  D-Galactose (C00124, C6H12O6)
  Galactitol (C01697, C6H14O6)

## Substrate-product pairs
  NAD+ / NADH (RC00001)
  D-Galactose / Galactitol (RC00108)

## Pathways
  Galactose metabolism (map00052)
  Metabolic pathways (map01100)

## Enzymes
  aldose reductase (EC 1.1.1.21)

## Orthologs
  aldehyde reductase (AKR1B, K00011): human AKR1B1, AKR1B15, AKR1B10

## Comment
  NADPH (see R01095)

## Cross-references
  RHEA: 37966
